Regulon: TPP regulon
Species: Photobacterium profundum SS9
Database: RegPrecise 3
Biological process: Thiamine biosynthesis
Effector: Thiamine pyrophosphate
Regulator family: RF00059
Regulog: TPP - Vibrionales
Regulator type: RNA regulatory element
Size: 13 genes in 3 operons
Method: comparative genomics reconstruction; positions are relative to the first gene's start codon

Regulated operons:
Operon thiD-thiZ-thiX-thiY-tenA
  Element: AGCTTGTTAGTCGGG... at -177 (score 71.4)
  thiD (PBPRB0688): Phosphomethylpyrimidine kinase (EC 2.7.4.7)
  thiZ (PBPRB0687): Hydroxymethylpyrimidine ABC transporter, ATPase component
  thiX (PBPRB0686): Hydroxymethylpyrimidine ABC transporter, transmembrane component
  thiY (PBPRB0685): Hydroxymethylpyrimidine ABC transporter, substrate-binding component
  tenA (PBPRB0684): Thiaminase II (EC 3.5.99.2)
Operon thiC-thiE-thiF-thiG-thiH
  Element: GAAACTTGTCGGAGT... at -234 (score 81.8)
  thiC (PBPRA0106): Thiamin biosynthesis protein ThiC
  thiE (PBPRA0107): Thiamin-phosphate pyrophosphorylase (EC 2.5.1.3)
  thiF (PBPRA0108): Sulfur carrier protein adenylyltransferase ThiF
  thiG (PBPRA0109): Thiazole biosynthesis protein ThiG
  thiH (PBPRA0110): Thiazole biosynthesis protein ThiH
Operon thiB-thiP-thiQ
  Element: ACCGTTCTCATTGGG... at -289 (score 64)
  thiB (PBPRA0413): Thiamin ABC transporter, substrate-binding component
  thiP (PBPRA0412): Thiamin ABC transporter, transmembrane component
  thiQ (PBPRA0411): Thiamin ABC transporter, ATPase component
